Inflammatory signaling pathways involved in MDS and associated therapeutic targets
Bone marrow microenvironment in myelodysplastic neoplasms: insights into pathogenesis, biomarkers, and therapeutic targets. Forouzan Bahmani, et al. Cancer Cell Int. 2025;25(NA). PMC12065391, F2

Inflammatory signaling pathways involved in MDS and associated therapeutic targets. S100A8/A9 bind to TLR4 and CD33 and initiate the assembly of the NLRP3 inflammasome. The binding of S100A8/A9 to TLR4 also activates NF-kB through IRAK1/TRAF6/NF-κB signaling pathway, which results in the production of proinflammatory cytokines (pro-IL-1β and pro-IL-18). S100A8/A9 promote NOX activation, leading to excessive production of ROS and the subsequent activation of NLPR3 and inflammasome assembly. Inflammasomes recruit ASCs to form complexes that facilitate the conversion of pro-caspase-1 to caspase-1. Mature and activated caspase-1 cleaves pro-IL-1β and pro-IL-18 into their bioactive forms, which induce pyroptosis. TLR: toll-like receptor; TIRAP: toll-interleukin-1 receptor domain-containing adaptor protein; IRAK: interleukin receptor-associated kinase; TRAF: tumor necrosis factor receptor-associated factor; IκK: inhibitor of κB kinase; NF-κB: nuclear factor kappa B; NLRP3: nucleotide-binding domain and leucine-rich repeat pattern recognition receptor; ASC: apoptosis-associated speck-like protein containing a caspase-recruitment domain; GSDMD: gasdermin D; NOX: nicotinamide-adenine dinucleotide phosphate oxidase; ROS: reactive oxygen species; Ub: ubiquitin; TGF-β: transforming factor-β; IL: interleukin

Automatic matches of the figure's words to Homo sapiens gene names (unchecked): TLR1, TLR2, TIRAP, MYD88, S100A9, S100A8, IRAK4, IRAK1, CD33, NLRP3, GSDMD
